LRP5+FZD5
Organism: Homo sapiens

Ligands in cell-cell communication lists:
1. WNT1 (Proto-oncogene Wnt-1): listed by CellPhoneDB v5; Signaling by WNT; ligand-receptor; PMID 24532711
2. WNT10A (Protein Wnt-10a): listed by CellPhoneDB v5; Signaling by WNT; ligand-receptor; PMID 28733458
3. WNT11 (Protein Wnt-11): listed by CellPhoneDB v5; Signaling by WNT; ligand-receptor; PMID 24532711
4. WNT16 (Protein Wnt-16): listed by CellPhoneDB v5; Signaling by WNT; ligand-receptor; PMID 24532711
5. WNT2 (Protein Wnt-2): listed by CellPhoneDB v5; Signaling by WNT; ligand-receptor; PMID 24532711
6. WNT2B (Protein Wnt-2b): listed by CellPhoneDB v5; Signaling by WNT; ligand-receptor; PMID 24532711
7. WNT3 (Proto-oncogene Wnt-3): listed by CellPhoneDB v5; Signaling by WNT; ligand-receptor; PMID 24532711
8. WNT3A (Protein Wnt-3a): listed by CellPhoneDB v5; Signaling by WNT; ligand-receptor; PMID 24532711
9. WNT4 (Protein Wnt-4): listed by CellPhoneDB v5; Signaling by WNT; ligand-receptor; PMID 24532711
10. WNT5A (Protein Wnt-5a): listed by CellPhoneDB v5; Signaling by WNT; ligand-receptor; PMID 24032637
11. WNT5B (Protein Wnt-5b): listed by CellPhoneDB v5; Signaling by WNT; ligand-receptor; PMID 24532711
12. WNT6 (Protein Wnt-6): listed by CellPhoneDB v5; Signaling by WNT; ligand-receptor; PMID 24532711
13. WNT7A (Protein Wnt-7a): listed by CellPhoneDB v5; Signaling by WNT; ligand-receptor; PMID 24032637
14. WNT7B (Protein Wnt-7b): listed by CellPhoneDB v5; Signaling by WNT; ligand-receptor; PMID 24532711
15. WNT8A (Protein Wnt-8a): listed by CellPhoneDB v5; Signaling by WNT; ligand-receptor; PMID 24532711
16. WNT8B (Protein Wnt-8b): listed by CellPhoneDB v5; Signaling by WNT; ligand-receptor; PMID 24532711
17. WNT9A (Protein Wnt-9a): listed by CellPhoneDB v5; Signaling by WNT; ligand-receptor; PMID 24532711
18. WNT9B (Protein Wnt-9b): listed by CellPhoneDB v5; Signaling by WNT; ligand-receptor; PMID 24532711